Reaction: O-sinapoylcholine [side 1] = O-sinapoylcholine [side 2]
Mass and charge balanced. Transport between compartments.

The same reaction in each source database:
- ModelSEED: Sinapine [inside] = Sinapine [outside]

Names: TR_met1004_c_v

Source identifiers: ModelSEED rxn32281
MetaNetX MNXR180131
